Pathway figure: Fungal pathogenic DNA-activated STING pathway in biofilms and its implication in dental caries onset
Paper: Mechanisms of fungal pathogenic DNA-activated STING pathway in biofilms and its implication in dental caries onset. Yujie Zhou, et al. Front Cell Infect Microbiol. 2025;15(NA). PMC12434035, F1

Caption: Diagram of the interaction between fungal biofilms and the STING pathway in root caries
